Reserpine
Oryctolagus cuniculus, Comparative Toxicogenomics Database, MeSH D012110

Reserpine results in increased expression of protein:
- LDLR (PMID 10729376)
